Organism: Saccharomyces cerevisiae S288C
EC: 1.1.1.170
Location: Endoplasmic reticulum membrane; Peripheral membrane protein
General function: Involved in 3-beta-hydroxy-delta5-steroid dehydrogenase activity
Specific function: 3-beta-hydroxy-4-beta-methyl-5-alpha-cholest- 7-ene-4-alpha-carboxylate + NAD(P)(+) = 4-alpha-methyl-5-alpha- cholest-7-en-3-one + CO(2) + NAD(P)H

Reactions
4β-methyl-4α-carboxy-cholesta-8,24-dien-3β-ol + NADP => 3-Keto-4-methylzymosterol + Carbon dioxide + NADPH
4α-carboxy-5α-cholesta-8,24-dien-3β-ol + NADP => zymosterol intermediate 2 + Carbon dioxide + NADPH
NADP + zymosterol intermediate 1c <=> zymosterol intermediate 2 + Carbon dioxide + NADPH + hydron
NAD + 4beta-methylzymosterol-4alpha-carboxylic acid => NADH + 3-dehydro-4-methylzymosterol + Carbon dioxide + hydron

Pathways
Cholesterol biosynthesis and metabolism CE(10:0) (PW002545); Cholesterol biosynthesis and metabolism CE(12:0) (PW002548); Cholesterol biosynthesis and metabolism CE(14:0) (PW002544); Cholesterol biosynthesis and metabolism CE(16:0) (PW002550); Cholesterol biosynthesis and metabolism CE(18:0) (PW002551); Steroid biosynthesis (ec00100)

Metabolites
NAD; NADH; 3-beta-Hydroxy-4-beta-methyl-5-alpha-cholest-7-ene-4-alpha-carboxylate; 4-alpha-Methyl-5-alpha-cholest-7-en-3-one; NAD(+); NADPH; NADP; zymosterol intermediate 1c; zymosterol intermediate 2; 3-dehydro-4-methylzymosterol; 4beta-methylzymosterol-4alpha-carboxylic acid; hydron; Carbon dioxide; 3-Keto-4-methylzymosterol; 4β-methyl-4α-carboxy-cholesta-8,24-dien-3β-ol; 4α-carboxy-5α-cholesta-8,24-dien-3β-ol

Gene Ontology
Function: oxidoreductase activity; steroid dehydrogenase activity; steroid dehydrogenase activity, acting on the CH-OH group of donors, NAD or NADP as acceptor; 3-beta-hydroxy-delta5-steroid dehydrogenase activity; catalytic activity; binding
Process: lipid metabolic process; steroid metabolic process; steroid biosynthetic process; metabolic process; primary metabolic process

References
PMID 9169869, PMID 17322287, PMID 9811880, PMID 12119386, PMID 14562106, PMID 15995173, PMID 15716577

Protein: Sterol-4-alpha-carboxylate 3-dehydrogenase, decarboxylating (ERG26, YGL001C, UniProt P53199)